One subsystem of OptFlux repository model iMA871, a genome-scale metabolic model of an organism that the file does not name: 49 reactions and 27 genes.

- Carboxybiotin-carboxyl-carrier protein_C18H26N5O6SR2 + Acetyl-CoA_C23H38N7O17P3S ⇌ Malonyl-COA_C24H38N7O19P3S + Biotin-carboxyl-carrier protein in the cytoplasm. Acetyl-CoA carboxylase (ACC) / biotin carboxylase (EC 6.4.1.2), encoded by g56715.
- H2O_H2O + ATP_C10H16N5O13P3 + Biotin-carboxyl-carrier protein + CO2_CO2 ⇌ Carboxybiotin-carboxyl-carrier protein_C18H26N5O6SR2 + Orthophosphate_H3O4P + ADP_C10H15N5O10P2 in the cytoplasm. Biotin carboxylase (EC 6.3.4.14), encoded by g56715.
- Malonyl-COA_C24H38N7O19P3S + Acyl-carrier protein_HSR ⇌ Malonyl-[acp]_C3H3O3SR + Coenzyme A_C21H36N7O16P3S in the cytoplasm. Malonyl transferase (EC 2.3.1.39), encoded by g190484.
- Acyl-carrier protein_HSR + Acetyl-CoA_C23H38N7O17P3S ⇌ Acyl-[acp]_C3H4OSR2 + Coenzyme A_C21H36N7O16P3S in the cytoplasm. [ACP]acetyltransferase (EC 2.3.1.38), encoded by g43740.
- Malonyl-[acp]_C3H3O3SR + Acyl-[acp]_C3H4OSR2 + 2 NADPH_C21H30N7O17P3 → H2O_H2O + Acyl-carrier protein_HSR + Butanoyl-[acp] + 2 NADP(+)_C21H28N7O17P3 + CO2_CO2 in the cytoplasm. Fatty-acid synthase (EC 2.3.1.85), encoded by (g47227 and g188253) and g189622.
- Malonyl-[acp]_C3H3O3SR + Butanoyl-[acp] + 2 NADPH_C21H30N7O17P3 → H2O_H2O + Hexanoyl-[acp]_C6H11OSR + Acyl-carrier protein_HSR + 2 NADP(+)_C21H28N7O17P3 + CO2_CO2 in the cytoplasm. Fatty-acid synthase (EC 2.3.1.85), encoded by (g47227 and g188253) and g189622.
- Hexanoyl-[acp]_C6H11OSR + Malonyl-[acp]_C3H3O3SR + 2 NADPH_C21H30N7O17P3 → H2O_H2O + Acyl-carrier protein_HSR + Octanoyl-[acp]_C8H15OSR + 2 NADP(+)_C21H28N7O17P3 + CO2_CO2 in the cytoplasm. Fatty-acid synthase (EC 2.3.1.85), encoded by (g47227 and g188253) and g189622.
- Malonyl-[acp]_C3H3O3SR + Octanoyl-[acp]_C8H15OSR + 2 NADPH_C21H30N7O17P3 → H2O_H2O + Acyl-carrier protein_HSR + Decanoyl-[acp]_C10H19OSR + 2 NADP(+)_C21H28N7O17P3 + CO2_CO2 in the cytoplasm. Fatty-acid synthase (EC 2.3.1.85), encoded by (g47227 and g188253) and g189622.
- Malonyl-[acp]_C3H3O3SR + Decanoyl-[acp]_C10H19OSR → Acyl-carrier protein_HSR + 3-oxododecanoyl-[acp] + CO2_CO2 in the cytoplasm. 3-oxoacyl-[acyl-carrier-protein] synthase (EC 2.3.1.41), encoded by g55650 or g41604.
- NADPH_C21H30N7O17P3 + 3-oxododecanoyl-[acp] ⇌ NADP(+)_C21H28N7O17P3 + 3-hydroxydodecanoyl-[acp] in the cytoplasm. 3-oxoacyl-[acyl-carrier-protein] reductase (EC 1.1.1.100), encoded by ((((((((((g35566 or g45652) or g43929) or (g37709 and g47218)) or g177736) or g124830) or g189865) or g49639) or g44744) or g124614) or g185180) or g187979.
- 3-hydroxydodecanoyl-[acp] ⇌ H2O_H2O + Dodec-2-enoyl-[acp] in the cytoplasm. Fatty-acid synthase (EC 2.3.1.85), encoded by (g47227 and g188253) and g189622.
- NADPH_C21H30N7O17P3 + Dodec-2-enoyl-[acp] ⇌ Dodecanoyl-[acp] + NADP(+)_C21H28N7O17P3 in the cytoplasm. Enoyl-ACP reductase (EC 1.3.1.9), encoded by (g209754 or g56395) or g190311.
- Dodecanoyl-[acp] + Malonyl-[acp]_C3H3O3SR + 2 NADPH_C21H30N7O17P3 → H2O_H2O + Acyl-carrier protein_HSR + Tetradecanoyl-[acp] + 2 NADP(+)_C21H28N7O17P3 + CO2_CO2 in the cytoplasm. Fatty-acid synthase (EC 2.3.1.85), encoded by ((g47227 and g188253) and g189622) and g43740.
- Malonyl-[acp]_C3H3O3SR + Tetradecanoyl-[acp] → Acyl-carrier protein_HSR + 3-oxohexadecanoyl-[acp] + CO2_CO2 in the cytoplasm. 3-oxoacyl-[acyl-carrier-protein] synthase (EC 2.3.1.41), encoded by g55650 or g41604.
- NADPH_C21H30N7O17P3 + 3-oxohexadecanoyl-[acp] ⇌ 3-hydroxyhexadecanoyl-[acp] + NADP(+)_C21H28N7O17P3 in the cytoplasm. 3-oxoacyl-[acyl-carrier-protein] reductase (EC 1.1.1.100), encoded by (((((((((((((g35566 or g172477) or g45652) or g43929) or (g37709 and g47218)) or g137016) or g177736) or g124830) or g189865) or g49639) or g44744) or g124614) or g185180) or g45606) or g187979.
- 3-hydroxyhexadecanoyl-[acp] ⇌ H2O_H2O + Hexadec-2-enoyl-[acp] in the cytoplasm. Long chain beta-hydroxypalmitoyl thioester dehydratase (EC 4.2.1.61), encoded by g43740.
- Hexadec-2-enoyl-[acp] + NADPH_C21H30N7O17P3 ⇌ Hexadecanoyl-[acp] + NADP(+)_C21H28N7O17P3 in the cytoplasm. Enoyl-ACP reductase (EC 1.3.1.9), encoded by (g209754 or g56395) or g190311.
- Hexadecanoyl-[acp] + Malonyl-[acp]_C3H3O3SR + 2 NADPH_C21H30N7O17P3 → H2O_H2O + Acyl-carrier protein_HSR + Octadecanoyl-[acp] + 2 NADP(+)_C21H28N7O17P3 + CO2_CO2 in the cytoplasm. Fatty-acid synthase (EC 2.3.1.85), encoded by ((g47227 and g188253) and g189622) and g43740.
- Malonyl-[acp]_C3H3O3SR + Octadecanoyl-[acp] + 2 NADPH_C21H30N7O17P3 → H2O_H2O + Acyl-carrier protein_HSR + Eicosanoyl-[acp] + 2 NADP(+)_C21H28N7O17P3 + CO2_CO2 in the cytoplasm. Fatty-acid synthase (EC 2.3.1.85), encoded by ((g47227 and g188253) and g189622) and g43740.
- NADPH_C21H30N7O17P3 + Eicos-2-enoyl-[acp] ⇌ Eicosanoyl-[acp] + NADP(+)_C21H28N7O17P3 in the cytoplasm. Enoyl-ACP reductase (EC 1.3.1.9), encoded by (g209754 or g56395) or g190311.
- 3-oxoeicosanoyl-[acp] + NADPH_C21H30N7O17P3 ⇌ 3-hydroxyeicosanoyl-[acp] + NADP(+)_C21H28N7O17P3 in the cytoplasm. 3-oxoacyl-[acyl-carrier-protein] reductase (EC 1.1.1.100), encoded by (((((((((((((g35566 or g172477) or g45652) or g43929) or (g37709 and g47218)) or g137016) or g177736) or g124830) or g189865) or g49639) or g44744) or g124614) or g185180) or g45606) or g187979.
- 3-hydroxyeicosanoyl-[acp] ⇌ H2O_H2O + Eicos-2-enoyl-[acp] in the cytoplasm. Long chain beta-hydroxypalmitoyl thioester dehydratase (EC 4.2.1.61), encoded by g43740.
- 3-hydroxyoctadecanoyl-[acp] ⇌ H2O_H2O + Octadec-2-enoyl-[acp] in the cytoplasm. Long chain beta-hydroxypalmitoyl thioester dehydratase (EC 4.2.1.61), encoded by g43740.
- NADPH_C21H30N7O17P3 + Octadec-2-enoyl-[acp] ⇌ Octadecanoyl-[acp] + NADP(+)_C21H28N7O17P3 in the cytoplasm. Enoyl-ACP reductase (EC 1.3.1.9), encoded by (g209754 or g56395) or g190311.
- Malonyl-[acp]_C3H3O3SR + Octadecanoyl-[acp] → Acyl-carrier protein_HSR + 3-oxoeicosanoyl-[acp] + CO2_CO2 in the cytoplasm. 3-oxoacyl-[acyl-carrier-protein] synthase (EC 2.3.1.41), encoded by g55650 or g41604.
- NADPH_C21H30N7O17P3 + 3-oxooctadecanoyl-[acp] ⇌ 3-hydroxyoctadecanoyl-[acp] + NADP(+)_C21H28N7O17P3 in the cytoplasm. 3-oxoacyl-[acyl-carrier-protein] reductase (EC 1.1.1.100), encoded by (((((((((((((g35566 or g172477) or g45652) or g43929) or (g37709 and g47218)) or g137016) or g177736) or g124830) or g189865) or g49639) or g44744) or g124614) or g185180) or g45606) or g187979.
- Tetradec-2-enoyl-[acp] + NADPH_C21H30N7O17P3 ⇌ Tetradecanoyl-[acp] + NADP(+)_C21H28N7O17P3 in the cytoplasm. Enoyl-ACP reductase (EC 1.3.1.9), encoded by (g209754 or g56395) or g190311.
- Malonyl-[acp]_C3H3O3SR + Tetradecanoyl-[acp] + 2 NADPH_C21H30N7O17P3 → H2O_H2O + Hexadecanoyl-[acp] + Acyl-carrier protein_HSR + 2 NADP(+)_C21H28N7O17P3 + CO2_CO2 in the cytoplasm. Fatty-acid synthase (EC 2.3.1.85), encoded by ((g47227 and g188253) and g189622) and g43740.
- Hexadecanoyl-[acp] + Malonyl-[acp]_C3H3O3SR → Acyl-carrier protein_HSR + 3-oxooctadecanoyl-[acp] + CO2_CO2 in the cytoplasm. 3-oxoacyl-[acyl-carrier-protein] synthase (EC 2.3.1.41), encoded by g55650 or g41604.
- 3-hydroxytetradecanoyl-[acp] ⇌ H2O_H2O + Tetradec-2-enoyl-[acp] in the cytoplasm. Long chain beta-hydroxypalmitoyl thioester dehydratase (EC 4.2.1.61), encoded by g43740.
- 3-hydroxydecanoyl-[acp]_C10H19O2SR ⇌ H2O_H2O + Dec-2-enoyl-[acp] in the cytoplasm. Fatty-acid synthase (EC 2.3.1.85), encoded by (g47227 and g188253) and g189622.
- NADPH_C21H30N7O17P3 + Dec-2-enoyl-[acp] ⇌ Decanoyl-[acp]_C10H19OSR + NADP(+)_C21H28N7O17P3 in the cytoplasm. Enoyl-ACP reductase (EC 1.3.1.9), encoded by (g209754 or g56395) or g190311.
- Malonyl-[acp]_C3H3O3SR + Decanoyl-[acp]_C10H19OSR + 2 NADPH_C21H30N7O17P3 → H2O_H2O + Dodecanoyl-[acp] + Acyl-carrier protein_HSR + 2 NADP(+)_C21H28N7O17P3 + CO2_CO2 in the cytoplasm. Fatty-acid synthase (EC 2.3.1.85), encoded by (g47227 and g188253) and g189622.
- Dodecanoyl-[acp] + Malonyl-[acp]_C3H3O3SR → Acyl-carrier protein_HSR + 3-oxotetradecanoyl-[acp] + CO2_CO2 in the cytoplasm. 3-oxoacyl-[acyl-carrier-protein] synthase (EC 2.3.1.41), encoded by g55650 or g41604.
- 3-oxotetradecanoyl-[acp] + NADPH_C21H30N7O17P3 ⇌ 3-hydroxytetradecanoyl-[acp] + NADP(+)_C21H28N7O17P3 in the cytoplasm. 3-oxoacyl-[acyl-carrier-protein] reductase (EC 1.1.1.100), encoded by (((((((((((((g35566 or g172477) or g45652) or g43929) or (g37709 and g47218)) or g137016) or g177736) or g124830) or g189865) or g49639) or g44744) or g124614) or g185180) or g45606) or g187979.
- NADPH_C21H30N7O17P3 + 3-oxodecanoyl-[acp]_C10H17O2SR ⇌ NADP(+)_C21H28N7O17P3 + 3-hydroxydecanoyl-[acp]_C10H19O2SR in the cytoplasm. 3-oxoacyl-[acyl-carrier-protein] reductase (EC 1.1.1.100), encoded by ((((((((((g35566 or g45652) or g43929) or (g37709 and g47218)) or g177736) or g124830) or g189865) or g49639) or g44744) or g124614) or g185180) or g187979.
- NADPH_C21H30N7O17P3 + 3-oxooctanoyl-[acp]_C8H13O2SR ⇌ 3-hydroxyoctanoyl-[acp]_C8H15O2SR + NADP(+)_C21H28N7O17P3 in the cytoplasm. 3-oxoacyl-[acyl-carrier-protein] reductase (EC 1.1.1.100), encoded by ((((((((((g35566 or g45652) or g43929) or (g37709 and g47218)) or g177736) or g124830) or g189865) or g49639) or g44744) or g124614) or g185180) or g187979.
- 3-hydroxyoctanoyl-[acp]_C8H15O2SR ⇌ H2O_H2O + Oct-2-enoyl-[acp] in the cytoplasm. Fatty-acid synthase (EC 2.3.1.85), encoded by (g47227 and g188253) and g189622.
- Oct-2-enoyl-[acp] + NADPH_C21H30N7O17P3 ⇌ Octanoyl-[acp]_C8H15OSR + NADP(+)_C21H28N7O17P3 in the cytoplasm. Enoyl-ACP reductase (EC 1.3.1.9), encoded by (g209754 or g56395) or g190311.
- Malonyl-[acp]_C3H3O3SR + Octanoyl-[acp]_C8H15OSR → Acyl-carrier protein_HSR + 3-oxodecanoyl-[acp]_C10H17O2SR + CO2_CO2 in the cytoplasm. 3-oxoacyl-[acyl-carrier-protein] synthase (EC 2.3.1.41), encoded by g55650 or g41604.
- Hex-2-enoyl-[acp] + NADPH_C21H30N7O17P3 ⇌ Hexanoyl-[acp]_C6H11OSR + NADP(+)_C21H28N7O17P3 in the cytoplasm. Enoyl-ACP reductase (EC 1.3.1.9), encoded by (g209754 or g56395) or g190311.
- Hexanoyl-[acp]_C6H11OSR + Malonyl-[acp]_C3H3O3SR → Acyl-carrier protein_HSR + 3-oxooctanoyl-[acp]_C8H13O2SR + CO2_CO2 in the cytoplasm. 3-oxoacyl-[acyl-carrier-protein] synthase (EC 2.3.1.41), encoded by g55650 or g41604.
- 3-oxohexanoyl-[acp]_C6H9O2SR + NADPH_C21H30N7O17P3 ⇌ NADP(+)_C21H28N7O17P3 + 3-hydroxyhexanoyl-[acp]_C6H11O2SR in the cytoplasm. 3-oxoacyl-[acyl-carrier-protein] reductase (EC 1.1.1.100), encoded by ((((((((((g35566 or g45652) or g43929) or (g37709 and g47218)) or g177736) or g124830) or g189865) or g49639) or g44744) or g124614) or g185180) or g187979.
- 3-hydroxyhexanoyl-[acp]_C6H11O2SR ⇌ H2O_H2O + Hex-2-enoyl-[acp] in the cytoplasm. Fatty-acid synthase (EC 2.3.1.85), encoded by (g47227 and g188253) and g189622.
- 3-hydroxybutanoyl-[acp] ⇌ H2O_H2O + But-2-enoyl-[acp] in the cytoplasm. Fatty-acid synthase (EC 2.3.1.85), encoded by (g47227 and g188253) and g189622.
- But-2-enoyl-[acp] + NADPH_C21H30N7O17P3 ⇌ Butanoyl-[acp] + NADP(+)_C21H28N7O17P3 in the cytoplasm. Enoyl-ACP reductase (EC 1.3.1.9), encoded by (g209754 or g56395) or g190311.
- Malonyl-[acp]_C3H3O3SR + Butanoyl-[acp] → 3-oxohexanoyl-[acp]_C6H9O2SR + Acyl-carrier protein_HSR + CO2_CO2 in the cytoplasm. 3-oxoacyl-[acyl-carrier-protein] synthase (EC 2.3.1.41), encoded by g55650 or g41604.
- Acetoacetyl-[acyp] + NADPH_C21H30N7O17P3 ⇌ NADP(+)_C21H28N7O17P3 + 3-hydroxybutanoyl-[acp] in the cytoplasm. 3-oxoacyl-[acyl-carrier-protein] reductase (EC 1.1.1.100), encoded by ((((((((((g35566 or g45652) or g43929) or (g37709 and g47218)) or g177736) or g124830) or g189865) or g49639) or g44744) or g124614) or g185180) or g187979.
- Malonyl-[acp]_C3H3O3SR + Acyl-[acp]_C3H4OSR2 → Acyl-carrier protein_HSR + Acetoacetyl-[acyp] + CO2_CO2 in the cytoplasm. 3-oxoacyl-[acyl-carrier-protein] synthase (EC 2.3.1.41), encoded by g55650 or g41604.

Subsystem: Formation of saturated cytosolic fatty acids (Even numbers)